Relations of Homo sapiens HGD in Recon X, through Pathway Commons
The pairs below are inferred automatically from reactions and complexes. Any citations are for those, not for the pair itself.

HGD catalyses a step that follows the step catalysed by HPD [PMID 3037254, 5487549, 8782815, 9728330, 10876237, 10942115 and 8 more].
HGD catalyses a step that precedes the step catalysed by GSTZ1 [PMID 8782815, 9396740, 10373324, 10876237, 11327815, 12852784 and 4 more].
HGD controls consumption of homogentisate [PMID 8782815, 10876237, 14678794, 15479158, 32158253].
HGD controls production of 4-maleylacetoacetate [PMID 8782815, 10876237, 14678794, 15479158, 32158253].